EC 3.5.1.28: N-acetylmuramoyl-L-alanine amidase (BRENDA) (part 4 of 7)
Reaction: GlcNAc-MurNAc-L-Ala-D-isoglutaminyl-meso-diaminopimelyl-D-Ala-D-Ala + H2O = N-acetylglucosaminyl-N-acetylmuramic acid + L-Ala-D-isoglutaminyl-meso-diaminopimelyl-D-Ala-D-Ala

Function (continued):
- physiological function (PlyGVE2CpCWB chimeric mutant effectiveness in lysis against various bacteria, overview); Geobacillus virus E2 [Swift 2015]
- physiological function (RC0497 is a peptidoglycan hydrolase unique to spotted fever rickettsiae. The enzyme may potentially serve as moonlighting protein capable of performing multiple functions during host-pathogen interactions. RC0497 encoding the enzyme is highly expressed at the levels of both transcription and translation during Rickettsia conorii infection of cultured human microvascular endothelial cells (HMECs). Possibly RC0497 acts in association with RC1358 and AmpG aids in the breakdown of peptidoglycan (PG) fragments in the periplasm and their recycling to prevent activation of host immune responses. RC0497 may also interact with host components/proteins and play roles in facilitating the re-entry and spread of spotted fever group (SFG) rickettsiae during infection); Rickettsia conorii [Patel 2020]
- physiological function (endolysin LysBPS13 demonstrates high lytic activity against Bacillus cereus); Bacillus cereus phage [Park 2012]
- physiological function (enzyme AmiC has septum splitting activity and can perform septal peptidoglycan splitting, it probably plays a role in cell separation. The enzymatic activity is essential for medial recruitment of AmiC, the amidase-3 family catalytic domain of AmiC is essential for medial localization. AmiC is a late cell division protein, overview); Caulobacter vibrioides [Dubey 2018]
- physiological function (enzyme AmiC is critical for proper cell separation, is necessary for normal peptidoglycan (PG) fragment release, and functions as an autolysin. The amidase activity of AmiC controls cell separation and stem peptide release and is enhanced by NlpD in Neisseria gonorrhoeae. The activation state is not the only factor determining normal AmiC activity); Neisseria gonorrhoeae [Lenz 2016]
- physiological function (enzyme LysSA97 specifically lyses the staphylococcal strains and effectively disrupts staphylococcal biofilms); Staphylococcus phage SA97 [Chang 2017]
- physiological function (phage phiIBB_Pl23 is able to lyse 16 of the 20 strains (80%), its endolysin is active against all Paenibacillus larvae strains tested, but Bacillus and Lactobacillus strains are not lysed by the phage or by the enzyme, overview); Paenibacillus phage phiIBB_P123 [Oliveira 2015]
- physiological function (potential role for enzyme Rv3717 in peptidoglycan fragment recycling); Mycobacterium tuberculosis [Prigozhin 2013]
- physiological function (short peptidoglycan recognition protein 4 (PGRP-S4) can activate prophenoloxidase (proPO). In haemolymph, it may hydrolyse peptidoglycan to kill bacteria and enhance proPO activation. The recombinant enzyme PGRP-S4 binds bacteria and different peptidoglycans. In addition, it inhibits bacterial growth of Bacillus subtilis, not of Escherichia coli, Staphylococcus aureus, and Serratia marcescens, and hydrolyses an Escherichia coli peptidoglycan in the presence of Zn2+); Bombyx mori [Yang 2017]
- physiological function (the amidase PlyCpAmi can kill stationary phase cells even though they may have a higher resistance to stress. The enzyme hydrolyzes the amide bond between N-acetylmuramoyl and L-amino acids in certain cell wall glycopeptides); Clostridium perfringens [Tillman 2013]
- physiological function (the cell wall hydrolase CwlC from Bacillus thuringiensis is essential for mother cell lysis. CwlC is an essential cell wall hydrolase for Bacillus thuringiensis mother cell lysis during sporulation); Bacillus thuringiensis [Chen 2018]
- physiological function (the enzyme is involved in mother cell lysis, determination of the sites of cell wall cleavage by the enzyme, overview); Bacillus thuringiensis [Yang 2013]
- physiological function (the germination enzyme CwlJ1 plays an important role in degrading the cortex during the germination of Bacillus anthracis spores. CwlJ1 is active on both decoated spores and spore cortical fragments. Once the cortex is degraded, Ca-DPA in the spore core is released and the core becomes hydrated, leading to spore germination. The cortex contains mainly glycans, while the coat is composed of highly crosslinked proteins); Bacillus anthracis [Wu 2015]
- physiological function (the periplasmic N-acetylmuramyl-L-alanine amidase, AmiC, is involved in cell separation); Neisseria gonorrhoeae [Lenz 2016]
- physiological function (the self-structural degradation process that bacteria undergo at the end of their life cycle autolysis, involving autolysins such as peptidoglycan hydrolases, which catalyze the hydrolysis of the cell wall peptidoglycan layer); Bacillus amyloliquefaciens [Zhang 2024]
- physiological function (the two N-acetylmuramoyl-L-alanine amidases from two bacteriophages, PhiCP26F and PhiCP39O, are identical in the C-terminal cell-wall binding domain, but have only 55% identity to each other in the N-terminal catalytic domain. Both endolysins, PlyCP26F and PlyCP39O, lyse their parental phage host strains of Clostridium perfringens as well as other strains of the bacterium when exposed externally, but do not lyse bacteria beyond the species); Clostridium phage phiCP39-O [Swift 2015]
- physiological function (the two N-acetylmuramoyl-L-alanine amidases from two bacteriophages, PhiCP26F and PhiCP39O, are identical in the C-terminal cell-wall binding domain, but have only 55% identity to each other in the N-terminal catalytic domain. Both endolysins, PlyCP26F and PlyCP39O, lyse their parental phage host strains of Clostridium perfringens as well as other strains of the bacterium when exposed externally, but do not lyse bacteria beyond the species. PlyGVE2CpCWB chimeric mutant effectiveness in lysis against various bacteria, overview); Clostridium phage phiCP26F [Swift 2015]
- physiological function (to orchestrate a complex life style in changing environments, the filamentous cyanobacterium Nostoc punctiforme facilitates communication between neighboring cells through septal junction complexes. This is achieved by nanopores that perforate the peptidoglycan (PGN) layer and traverse the cell septa. The N-acetylmuramoyl-L-alanine amidase AmiC2 (Npun_F1846) in Nostoc punctiforme generates arrays of such nanopores in the septal PGN, in contrast to homologous amidases that mediate daughter cell separation after cell division in unicellular bacteria); Nostoc punctiforme [Buettner 2016]
- physiological function (under normal conditions, activation of bacterial LytA, together with the phage lysin, leads to greater phage progeny release. In the absence of phage lysin, LytA is able to mediate bacterial lysis and phage release in Streptococcus pneumoniae); Streptococcus pneumoniae [Frias 2009]

Expression:
- N-acetylmuramoyl-L-alanine amidase is constitutively expressed during infection of cultured human microvascular endothelial cells at the levels of both mRNA transcript and encoded protein; Rickettsia conorii [Patel 2020]
- after 1 h of exposure to DC-159a and sitafloxacin, there is no significant increase in the expression of LytA; Streptococcus pneumoniae [Okumura 2009]
- the transcription of PGRP-S4 is influenced differentially in different tissues, and the midgut responds to bacterial challenges most strongly; Bombyx mori [Yang 2017]
- up-regulated (LytA is activated at the end of the lytic cycle, LytA is activated by the holing-induced membrane disruption); Streptococcus pneumoniae [Frias 2009]
- up-regulated (after 2 h of exposure to twice the minimum inhibitory concentration, DC-159a increases the expression level of LytA by up to 3.6fold relative to the no drug control. Sitafloxacin induces expression of LytA by up to 4.6fold in S. pneumoniae strain R6 with 2 h of exposure to the minimum inhibitory concentration. Garenoxacin causes a less significant increase in LytA (up to 2.7fold at 2 h) than DC-159a and sitafloxacin); Streptococcus pneumoniae [Okumura 2009]
- up-regulated (the enzyme expression level is significantly induced by bacterial challenges in the midgut. Six hours after feeding, Staphylococcus aureus stimulates the PGRP-S4 level to over 150fold, and the level climbs even higher to 600fold at 12 h); Bombyx mori [Yang 2017]

Localisation:
- native AmiC2 localizes to the maturing septum; Nostoc punctiforme [Buettner 2016]
- no signal peptide is identified; Paenibacillus phage phiIBB_P123 [Oliveira 2015]
- the amidase-3 family catalytic domain of AmiC is essential for medial localization; Caulobacter vibrioides [Dubey 2018]
- the enzyme contains a signal peptide; Bombyx mori [Yang 2017]
- the enzyme is predominantly located to the cell wall, septal regions of replicating bacteria, and the membrane of vesicles pinching off the cell wall; Rickettsia conorii [Patel 2020]
- azurophil granule (in granulocytes); Homo sapiens [Hoijer 1997]
- cell envelope; Bacillus thuringiensis [Yang 2013]
- cell surface (LytA is a surface-exposed enzyme); Streptococcus pneumoniae [Fernandez-Tornero 2002]
- cell surface (recombinant PGRP-L shows primarily intracellular and cell surface location); Homo sapiens [Wang 2003]
- cell wall; Bacillus subtilis, Lederbergia lentus, Bacillus thuringiensis, Nostoc punctiforme, Helicobacter pylori [Lindsay 1976, Aono 1996, Yang 2013, Chen 2018, Buettner 2016, Chaput 2016]
- cell wall (of mother cell); Bacillus subtilis [Smith 1995]
- cell wall (predominantly); Rickettsia conorii [Patel 2020]
- cell wall (the enzyme contains a cell wall binding domain); Staphylococcus phage SA97 [Chang 2017]
- cell wall phage mu1/6; Streptomyces [Farkasovska 2016]
- cytoplasm; Rickettsia conorii [Patel 2020]
- cytoplasmic membrane; Escherichia coli [Van Heijenoort 1975]
- cytosol; Lysobacter sp. [Tsfasman 2007]
- envelope; Staphylococcus aureus [Frankel 2011]
- extracellular; Streptomyces globisporus, Streptomyces sp., Paenibacillus polymyxa, Streptococcus milleri [Kawata 1984, Ghuysen 1969, Kwahara 1997, Beukes 2000]
- extracellular (serum); Homo sapiens [Zhang 2005]
- extracellular (the enzyme is secreted); Staphylococcus aureus [Kajimura 2005]
- intracellular; Citrobacter freundii [Genereux 2004]
- intracellular (recombinant PGRP-L shows primarily intracellular and cell surface location); Homo sapiens [Wang 2003]
- membrane; Neisseria gonorrhoeae [Garcia 2006]
- membrane (the enzyme belongs to the divisome. AmiC recruitment to divisome is independent of endopeptidase DipM); Caulobacter vibrioides [Dubey 2018]
- membrane (the enzyme posseses transmembrane segments); Streptococcus mitis [Romero 2004]
- membrane (the enzyme possesses transmembrane segments); Streptococcus mitis [Romero 2004]
- outer membrane; Escherichia coli [Uehara 2007]
- periplasm; Escherichia coli, Rickettsia conorii, Neisseria gonorrhoeae, Helicobacter pylori [Kerff 2010, Patel 2020, Lenz 2016, Chaput 2016]
- vesicle; Rickettsia conorii [Patel 2020]

Source tissue:
- the Paenibacillus larvae strain Pl02-23 is used as the host for phiIBB_Pl23 amplification; Paenibacillus phage phiIBB_P123 [Oliveira 2015]
- the single monolayer of microvascular endothelium lining the blood vessels represents the primary target of pathogenic Rickettsia species for establishment and dissemination of infection; Rickettsia conorii [Patel 2020]
- blood plasma; Homo sapiens [Hoijer 1996]
- blood serum; Homo sapiens, Mus musculus [Mollner 1984, Valinger 1982, Vanderwinkel 1990, De Pauw 1995]
- culture filtrate; Streptomyces globisporus, Streptomyces sp., Paenibacillus polymyxa, Streptococcus milleri [Kawata 1984, Ghuysen 1969, Kwahara 1997, Beukes 2000]
- endospore; Bacillus anthracis [Wu 2015]
- fat body; Bombyx mori [Yang 2017]
- hemocyte; Bombyx mori [Yang 2017]
- larva (induction of PGRP-S4 in larvae); Bombyx mori [Yang 2017]
- liver; Homo sapiens [Hoijer 1997, Zhang 2005]
- liver (PGRP-L, mainly in); Homo sapiens [Wang 2003]
- lymph node; Homo sapiens [Hoijer 1997]
- midgut; Bombyx mori [Yang 2017]
- plasma cell; Bombyx mori [Yang 2017]
- S2 cell; Drosophila melanogaster [Mellroth 2006]
- serum; Homo sapiens [Zhang 2005]
- spleen; Homo sapiens [Hoijer 1997]
- synovial tissue; Homo sapiens [Hoijer 1997]

Post-translational modification:
- the enzyme possesses a signal peptide for secretion from the cell; Staphylococcus aureus [Kajimura 2005]
- glycoprotein; Homo sapiens [Zhang 2005]
- phosphoprotein (the enzyme contains a phosphorylation site at S218); Homo sapiens [Zhang 2005]
- proteolytic modification (AmiC functions as an autolysin); Neisseria gonorrhoeae [Lenz 2016]

Variants:
- N-terminal DELTA1-343 deletion mutant of PGRP-L with reduced activity, inactive C-terminal DELTA344-576 deletion mutant of PGRP-L; Homo sapiens [Wang 2003]
- a codon optimized gene for the PlyGVE2 predicted N-acetylmuramoyl-L-alanine amidase endolysin domain (179 amino acids) of Geobacillus virus E2 page phiGVE2 is synthesized in-frame with the CWB domain (53 amino acids) of PlyCP26F from Clostridium perfringens-specific bacteriophage phiCP26F which is identical to the PlyCP39O endolysin CWB domain. The resulting protein, PlyGVE2CpCWB, lyses Clostridium perfringens in liquid and solid cultures; Clostridium phage phiCP39-O [Swift 2015]
- a thermophilic phage endolysin fusion to a Clostridium perfringens-specific cell wall binding domain creates an anti-Clostridium antimicrobial with improved thermostability, overview. A codon optimized gene for the PlyGVE2 predicted N-acetylmuramoyl-L-alanine amidase endolysin domain (179 amino acids) from Geobacillus virus E2 page phiGVE2 is synthesized in-frame with the CWB domain (53 amino acids) of PlyCP26F from Clostridium perfringens-specific bacteriophage phiCP26F which is identical to the PlyCP39O endolysin CWB domain from Clostridium phage phiCP39-O. The resulting protein, PlyGVE2CpCWB, lyses Clostridium perfringens in liquid and solid cultures; Clostridium phage phiCP26F [Swift 2015]
- a thermophilic phage endolysin fusion to a Clostridium perfringens-specific cell wall binding domain creates an anti-Clostridium antimicrobial with improved thermostability, overview. A codon optimized gene for the PlyGVE2 predicted N-acetylmuramoyl-L-alanine amidase endolysin domain (179 amino acids) from Geobacillus virus E2 page phiGVE2 is synthesized in-frame with the CWB domain (53 amino acids) of PlyCP26F from Clostridium perfringens-specific bacteriophage phiCP26F. The resulting protein, PlyGVE2CpCWB, lyses Clostridium perfringens in liquid and solid cultures; Geobacillus virus E2 [Swift 2015]
- an insertion mutation of gene sle1 leads to impaired cell separation and induced cluster formation of the cells, the mutant cells are less pathogenic than the wild-type cells in mice, phenotype, overview; Staphylococcus aureus [Kajimura 2005]
- construction of CRISPR-nCa9 system in Bacillus amyloliquefaciens single or tandem knockout of the six N-acetylmuramic acid-L-alanine amidase genes identified in Bacillus amyloliquefaciens strain TCCC11018 revealing that modification of LytH and CwlC1 can slow down cell lysis. The autolysis rate of the mutant strain BA DELTAytH-cwlC1 decreases by 4.83%, and the amylase activity reaches 176 U/ml, which is 76.04% higher than that of the control strain, growth profiles, overview; Bacillus amyloliquefaciens [Zhang 2024]
- construction of a deletion by gene replacement in Bacillus thuringiensis strain HD73. Deletion of cwlC completely blocked mother cell lysis during sporulation without impacting the sporulation frequency, Cry1Ac protein production, and insecticidal activity. Engineered Bacillus thuringiensis strains targeting cwlC allow the crystal inclusion to remain encapsulated in the mother cell at the end of sporulation. Although the cwlH, cwlC, or cwlB single mutation do not affect mother cell lysis, cwlB cwlC and cwlC cwlH double deletion mutants show defects in the initiation of mother cell lysis, while the cwlB cwlC cwlH triple deletion mutant has a significant decrease in mother cell lysis; Bacillus thuringiensis [Chen 2018]
- construction of deletion mutants DELTA1-322, DELTA323-555, and DELTA474-555; Homo sapiens [Zhang 2005]
- construction of enzyme AmiC residues 29-159 fused to GB1, the AmiC-NTD construct contains four beta strands, followed by a single alpha-helix and then a further four beta-strands; Neisseria gonorrhoeae [Young 2019]
- deletion of the C-terminal region completely abolishes the lytic activity; Bacillus phage gamma [Kikkawa 2008]
- gene cwlB and upstream gene cwlA form one transcriptional unit, construction of the cwlA, cwlB, and cwlAB deletion mutants and genetic complementation of the cwlB deletion mutant; Bacillus thuringiensis [Yang 2013]
- generation of a deletion mutant of MSMEG_6281 encoding enzyme Ami1 in Mycobacterium smegmatis, phenotype, detailed overview. deletion of MSMEG_6281 encoding enzyme Ami1 in Mycobacterium smegmatis results in the formation of cellular chains, illustrative of cells that are unable to complete division. Ability of the ami1 defective mutant to continue cell division, albeit in an aberrant manner. Viability in the DELTAami1 mutant is maintained through atypical lateral branching, the products of which proceeded to form viable daughter cell. Deletion of ami1 leads to increased cell wall permeability and enhanced susceptiblity to cell wall targeting antibiotics. Lateral budding and ectopic polar growth in the DELTAami1 mutant is facilitated by mislocalization of the cell elongation machinery; Mycolicibacterium smegmatis [Senzani 2017]
- generation of an enzyme deletion mutant DELTAamiC; Neisseria gonorrhoeae [Lenz 2016]
- knockout mutants of amiC show no release of disaccharide units and diminished cell separation, but still undergo autolysis in stationary phase of the organism indicating that not only AmiC is responsible for autolysis, in growth phase the cell lysis rate is increased in the mutant, deletion of amiC increases outer membrane permeability; Neisseria gonorrhoeae [Garcia 2006]
- none of the Glu578-variants shows enzyme activity, suggesting that this residue is indispensable for catalysis; Nostoc punctiforme [Buettner 2016]
- C116A site-directed mutagenesis, the mutant shows unaltered activity compared to wild-type Streptomyces phage mu1/6 C131A site-directed mutagenesis, the mutant shows unaltered activity compared to wild-type Streptomyces phage mu1/6 D128A site-directed mutagenesis, the mutant shows unaltered activity compared to wild-type Streptomyces phage mu1/6 D148A site-directed mutagenesis, the mutant shows unaltered activity compared to wild-type Streptomyces phage mu1/6 D186A site-directed mutagenesis, inactive mutant Streptomyces phage mu1/6 D186E site-directed mutagenesis, the mutant shows moderately reduced activity compared to wild-type Streptomyces phage mu1/6 D21A site-directed mutagenesis, the mutant shows slightly reduced activity compared to wild-type Streptomyces phage mu1/6 D35A site-directed mutagenesis, the mutant shows moderately reduced activity compared to wild-type Streptomyces phage mu1/6 D70A site-directed mutagenesis, the mutant shows highly reduced activity compared to wild-type Streptomyces phage mu1/6 E109A site-directed mutagenesis, inactive mutant Streptomyces phage mu1/6 E109D site-directed mutagenesis, the mutant shows highly reduced activity compared to wild-type Streptomyces phage mu1/6 E181A site-directed mutagenesis, the mutant shows moderately reduced activity compared to wild-type Streptomyces phage mu1/6 H176A site-directed mutagenesis, inactive mutant Streptomyces phage mu1/6 H184A site-directed mutagenesis, the mutant shows highly reduced activity compared to wild-type Streptomyces phage mu1/6 H31A site-directed mutagenesis, inactive mutant Streptomyces phage mu1/6 H66A site-directed mutagenesis, the mutant shows highly reduced activity compared to wild-type Streptomyces phage mu1/6 K27A site-directed mutagenesis, inactive mutant Streptomyces phage mu1/6 K27R site-directed mutagenesis, the mutant shows unaltered activity compared to wild-type Streptomyces phage mu1/6 K87A site-directed mutagenesis, the mutant shows slightly reduced activity compared to wild-type Streptomyces phage mu1/6 L52P site-directed mutagenesis, the mutant shows highly reduced activity compared to wild-type Streptomyces phage mu1/6 construction of diverse truncation mutants of endolysin. The mutants lacking more than 200 C-terminal amino acids or the cell wall-binding domain are inactive, while N-terminal truncation mutant, or C-terminal truncation mutants lacking less than 200 amino acids still show lytic activity, although less than the wild-type enzyme Streptomyces phage mu1/6 N99A site-directed mutagenesis, the mutant shows slightly reduced activity compared to wild-type Streptomyces phage mu1/6 P71A site-directed mutagenesis, the mutant shows unaltered activity compared to wild-type Streptomyces phage mu1/6 Q107A site-directed mutagenesis, the mutant shows slightly reduced activity compared to wild-type Streptomyces phage mu1/6 Q78A site-directed mutagenesis, the mutant shows slightly reduced activity compared to wild-type Streptomyces phage mu1/6 R100A site-directed mutagenesis, the mutant shows slightly reduced activity compared to wild-type Streptomyces phage mu1/6 R97A site-directed mutagenesis, the mutant shows moderately reduced activity compared to wild-type Streptomyces phage mu1/6 T33A site-directed mutagenesis, the mutant shows moderately reduced activity compared to wild-type Streptomyces phage mu1/6 W140A site-directed mutagenesis, the mutant shows highly reduced activity compared to wild-type Streptomyces phage mu1/6 W167A site-directed mutagenesis, the mutant shows highly reduced activity compared to wild-type Streptomyces phage mu1/6 W5A site-directed mutagenesis, the mutant shows highly reduced activity compared to wild-type Streptomyces phage mu1/6; Streptomyces [Farkasovska 2016]
- C168A (site-directed mutagenesis, the mutant is enzymatically inactive but retains its peptidoglycan affinity); Drosophila melanogaster [Mellroth 2003]
- C168S (site-directed mutagenesis, the mutant is enzymatically inactive but retains its peptidoglycan affinity); Drosophila melanogaster [Mellroth 2003]
- C29S (site-directed mutagenesis, catalytically inactive mutant); Staphylococcus phage GRCS [Linden 2015]
- C419A (inactive mutant); Homo sapiens [Wang 2003]
- C530S (inactive mutant); Homo sapiens [Wang 2003]
- D164A (inactive mutant with lost ability to bind zinc, kinetics); Citrobacter freundii [Genereux 2004]
- E116A (inactive mutant, residue is not directly involved in catalytic mechanism, but rather in binding of zinc by contributing to the correct orientation of His-34, kinetics); Citrobacter freundii [Genereux 2004]
- E140A (site-directed mutagenesis, catalytically inactive mutant); Bacillus thuringiensis [Chen 2018]
- E196A (site-directed mutagenesis, active site mutant); Caulobacter vibrioides [Dubey 2018]
- E200X (inactive mutant); Mycobacterium tuberculosis [Prigozhin 2013]
- E229D (mutation alters peptidoglycan fragment release and causes a defect in cell separation); Neisseria gonorrhoeae [Lenz 2016]
- E229D (site-directed mutagenesis, the mutation leads to reduced enzyme activity and causes a defect in cell separation. The amiCE229D mutant releases larger [3H]glucosamine-labeled peptidoglycan fragments relative to the wild-type and no disaccharide. The amiCE229D mutant does not release some [3H]DAP-labeled peptide fragments, similar to a DELTAamiC strain); Neisseria gonorrhoeae [Lenz 2016]
- E24A (site-directed mutagenesis, catalytically inactive mutant); Bacillus thuringiensis [Chen 2018]
- E24A/E140A (site-directed mutagenesis, catalytically inactive mutant); Bacillus thuringiensis [Chen 2018]
- E90A (no bacteriolytic activity); Bacillus phage gamma [Kikkawa 2008]
- H154A (mutation of a zinc ligand residue, kinetics); Citrobacter freundii [Genereux 2004]
- H154N (mutation of a zinc ligand residue, active mutant which can bind zinc, kinetics); Citrobacter freundii [Genereux 2004]
- H182A (site-directed mutagenesis, inactive active site mutant, quantitative analysis of localization of AmiCH182A during the cell cycle, overview); Caulobacter vibrioides [Dubey 2018]
- H250A (site-directed mutagenesis, active site mutant); Caulobacter vibrioides [Dubey 2018]
- H29N (no bacteriolytic activity); Bacillus phage gamma [Kikkawa 2008]
- H34A (inactive mutant with lost ability to bind zinc, kinetics); Citrobacter freundii [Genereux 2004]
- H411A (mutant with full amidase activity); Homo sapiens [Wang 2003]
- H436A (mutant with full amidase activity); Homo sapiens [Wang 2003]
- H92A (site-directed mutagenesis, the mutant shows reduced catalytic activity compared to the wild-type enzyme); Staphylococcus phage GRCS [Linden 2015]
- K135A (bacteriolytic activity similar to that of wild-type PlyG); Bacillus phage gamma [Kikkawa 2008]
- K162H (0.7% of wild-type activity, residue is probably involved in substrate binding, kinetics); Citrobacter freundii [Genereux 2004]
- K162Q (0.2% of wild-type activity, residue is probably involved in substrate binding, kinetics); Citrobacter freundii [Genereux 2004]
- Q316K (mutation results in an AmiC with increased enzymatic activity on macromolecular peptidoglycan and on the synthetic peptidoglycan derivative GlcNAc-MurNAc(pentapeptide)-GlcNAc-MurNAc(pentapeptide). The same mutation also results in cell separation and peptidoglycan fragment release defects); Neisseria gonorrhoeae [Lenz 2016]

References:
[Mollner 1984] Mollner, S.; Braun, V. Murein hydrolase (N-acetyl-muramyl-L-alanine amidase) in human serum (1984), Arch. Microbiol., 140, 171-177.
[Kawata 1984] Kawata, S.; Takemura, T.; Takase, Y.; Yokogawa, K. Purification and characterization of N-acetylmuramyl-L-alanine amidase from Streptomyces globisporus 1829 (1984), Agric. Biol. Chem., 48, 261-269.
[Valinger 1982] Valinger, Z.; Ladesic, B.; Tomasic, J. Partial purification and characterization of N-acetylmuramyl-L-alanine amidase from human and mouse serum (1982), Biochim. Biophys. Acta, 701, 63-71.
[Lindsay 1976] Lindsay, B.; Glaser, L. Characterization of the N-acetylmuramic acid L-alanine amidase from Bacillus subtilis (1976), J. Bacteriol., 127, 803-811.
[Van Heijenoort 1975] Van Heijenoort, J.; Parquet, C.; Flouret, B.; Van Heijenoort, Y. Envelope-bound N-acetylmuramyl-L-alanine amidase of Escherichia coli K 12. Purification and properties of the enzyme (1975), Eur. J. Biochem., 58, 611-619.
[Ghuysen 1969] Ghuysen, J.M.; Dierickx, L.; Coyette, J.; Leyh-Bouille, M.; Guinand, M.; Campbell, J.N. An improved technique for the preparation of Streptomyces peptidases and N-acetylmuramyl-L-alanine amidase active on bacterial wall peptidoglycans (1969), Biochemistry, 8, 213-222.
[Aono 1996] Aono, R.; Sanada, T.; Horikoshi, K. Purification and Characterization of Cell Wall-associated N-Acetylmuramyl-L-alanine Amidase from Alkaliphilic Bacillus lentus C-125. (1996), Biosci. Biotechnol. Biochem., 60, 1140-1145.
[Kwahara 1997] Kwahara, S.; Utsunomiya, C.; Ishikawa, S.; Sekiguchi, J. Purification and characterization of an autolysin of Bacillus polymyxa var. colistinus which is most active at acidic pH (1997), J. Ferment. Bioeng., 83, 419-422.
[Hoijer 1997] Hoijer, M.A.; Melief, M.J.; Calafat, J.; Roos, D.; van den Beemd, R.W.M.; van Dongen, J.J.M.; Hazenberg, M.P. Expression and intracellular localization of the human N-acetylmuramyl-L-alanine amidase, a bacertial cell wall-degrading enzyme (1997), Blood, 90, 1246-1254.
[Smith 1995] Smith, T.J.; Foster, S.J. Characterization of the involvement of two compensatory autolysins in mother cell lysis during sporulation of Bacillus subtilis 168 (1995), J. Bacteriol., 177, 3855-3862.
[Beukes 2000] Beukes, M.; Bierbaum, G.; Sahl, H.G.; Hastings, J.W. Purification and partial characterization of a murein hydrolase, Millericin B, produced by Streptococcus milleri NMSCC 061 (2000), Appl. Environ. Microbiol., 66, 23-28.
[Hoijer 1996] Hoijer, M.A.; Melief, M-J.; Keck, W.; Hazenberg, M.P. Purification and characterization of N-acetylmuramyl-L-alanine amidase from human plasma using monoclonal antibodies (1996), Biochim. Biophys. Acta, 1289, 57-64.
[Vanderwinkel 1990] Vanderwinkel, E.; De Vlieghere, M.; De Pauw, P.; Cattalini, N.; Ledoux, V.; Gigot, D.; Ten Have, J.P. Purification and characterization of N-acetylmuramoyl-L-alanine amidase from human serum (1990), Biochim. Biophys. Acta, 1039, 331-338.
[De Pauw 1995] De Pauw, P; Neyt, C.; Vanderwinkel, E.; Wattiez, R.; Falmagne, P. Characterization of human serum N-acetylmuramyl-L-alanine amidase purified by affinity chromatography (1995), Protein Expr. Purif., 6, 371-378.
[Genereux 2004] Genereux, C.; Dehareng, D.; Devreese, B.; Van Beeumen, J.; Frere, J.M.; Joris, B. Mutational analysis of the catalytic centre of the Citrobacter freundii AmpD N-acetylmuramyl-L-alanine amidase (2004), Biochem. J., 377, 111-120.
[Wang 2003] Wang, Z.M.; Li, X.; Cocklin, R.R.; Wang, M.; Fukase, K.; Inamura, S.; Kusumoto, S.; Gupta, D.; Dziarski, R. Human peptidoglycan recognition protein-L is an N-acetylmuramoyl-L-alanine amidase (2003), J. Biol. Chem., 278, 49044-49052.
[Fernandez-Tornero 2002] Fernandez-Tornero, C.; Garcia, E.; Lopez, R.; Gimenez-Gallego, G.; Romero, A. Two new crystal forms of the choline-binding domain of the major pneumococcal autolysin: insights into the dynamics of the active homodimer (2002), J. Mol. Biol., 321, 163-173.
[Mellroth 2006] Mellroth, P.; Steiner, H. PGRP-SB1: an N-acetylmuramoyl L-alanine amidase with antibacterial activity (2006), Biochem. Biophys. Res. Commun., 350, 994-999.
[Zhang 2005] Zhang, Y.; Van der Fits, L.; Voerman, J.S.; Melief, M.; Laman, J.D.; Wang, M.; Wang, H.; Wang, M.; Li, X.; Walls, C.D.; Gupta, D.; Dziarski, R. Identification of serum N-acetylmuramoyl-L-alanine amidase as liver peptidoglycan recognition protein 2 (2005), Biochim. Biophys. Acta, 1752, 34-46.
[Romero 2004] Romero, P.; Lopez, R.; Garcia, E. Characterization of LytA-like N-acetylmuramoyl-L-alanine amidases from two new Streptococcus mitis bacteriophages provides insights into the properties of the major pneumococcal autolysin (2004), J. Bacteriol., 186, 8229-8239.
[Garcia 2006] Garcia, D.L.; Dillard, J.P. AmiC functions as an N-acetylmuramyl-l-alanine amidase necessary for cell separation and can promote autolysis in Neisseria gonorrhoeae (2006), J. Bacteriol., 188, 7211-7221.
[Mellroth 2003] Mellroth, P.; Karlsson, J.; Steiner, H. A scavenger function for a Drosophila peptidoglycan recognition protein (2003), J. Biol. Chem., 278, 7059-7064.
[Kajimura 2005] Kajimura, J.; Fujiwara, T.; Yamada, S.; Suzawa, Y.; Nishida, T.; Oyamada, Y.; Hayashi, I.; Yamagishi, J.; Komatsuzawa, H.; Sugai, M. Identification and molecular characterization of an N-acetylmuramyl-L-alanine amidase Sle1 involved in cell separation of Staphylococcus aureus (2005), Mol. Microbiol., 58, 1087-1101.
[Tsfasman 2007] Tsfasman, I.M.; Sitkin, B.V.; Lysanskaya, V.Y.; Stepnaya, O.A.; Kulaev, I.S. Substrate specificity and some physicochemical properties of autolytic enzymes of the bacterium Lysobacter sp. XL 1 (2007), Biochemistry, 72, 760-765.
[Uehara 2007] Uehara, T.; Park, J.T. An anhydro-N-acetylmuramyl-L-alanine amidase with broad specificity tethered to the outer membrane of Escherichia coli (2007), J. Bacteriol., 189, 5634-5641.
[Kikkawa 2008] Kikkawa, H.S.; Ueda, T.; Suzuki, S.; Yasuda, J. Characterization of the catalytic activity of the gamma-phage lysin, PlyG, specific for Bacillus anthracis (2008), FEMS Microbiol. Lett., 286, 236-240.
[Okumura 2009] Okumura, R.; Hoshino, K.; Otani, T.; Yamamoto, T. Quinolones with enhanced bactericidal activity induce autolysis in Streptococcus pneumoniae (2009), Chemotherapy, 55, 262-269.
[Frias 2009] Frias, M.J.; Melo-Cristino, J.; Ramirez, M. The autolysin LytA contributes to efficient bacteriophage progeny release in Streptococcus pneumoniae (2009), J. Bacteriol., 191, 5428-5440.
[Park 2012] Park, J.; Yun, J.; Lim, J.A.; Kang, D.H.; Ryu, S. Characterization of an endolysin, LysBPS13, from a Bacillus cereus bacteriophage (2012), FEMS Microbiol. Lett., 332, 76-83.
[Frankel 2011] Frankel, M.B.; Hendrickx, A.P.; Missiakas, D.M.; Schneewind, O. LytN, a murein hydrolase in the cross-wall compartment of Staphylococcus aureus, is involved in proper bacterial growth and envelope assembly (2011), J. Biol. Chem., 286, 32593-32605.
[Kerff 2010] Kerff, F.; Petrella, S.; Mercier, F.; Sauvage, E.; Herman, R.; Pennartz, A.; Zervosen, A.; Luxen, A.; Fr่re, J.; Joris, B.; Charlier, P. Specific structural features of the N-acetylmuramoyl-L-alanine amidase amid from Escherichia coli and mechanistic implications for enzymes of this family (2010), J. Mol. Biol., 397, 249-259.
[Tillman 2013] Tillman, G.; Simmons, M.; Garrish, J.; Seal, B. Expression of a Clostridium perfringens genome-encoded putative N-acetylmuramoyl-L-alanine amidase as a potential antimicrobial to control the bacterium (2013), Arch. Microbiol., 195, 675-681.
[Yang 2013] Yang, J.; Peng, Q.; Chen, Z.; Deng, C.; Shu, C.; Zhang, J.; Huang, D.; Song, F. Transcriptional regulation and characteristics of a novel N-acetylmuramoyl-L-alanine amidase gene involved in Bacillus thuringiensis mother cell lysis (2013), J. Bacteriol., 195, 2887-2897.
[Prigozhin 2013] Prigozhin, D.M.; Mavrici, D.; Huizar, J.P.; Vansell, H.J.; Alber, T. Structural and biochemical analyses of Mycobacterium tuberculosis N-acetylmuramyl-L-alanine amidase Rv3717 point to a role in peptidoglycan fragment recycling (2013), J. Biol. Chem., 288, 31549-31555.
[Chen 2018] Chen, X.; Gao, T.; Peng, Q.; Zhang, J.; Chai, Y.; Song, F. Novel cell wall hydrolase CwlC from Bacillus thuringiensis is essential for mother cell lysis (2018), Appl. Environ. Microbiol., 84, e02640-17 .
[Chang 2017] Chang, Y.; Ryu, S. Characterization of a novel cell wall binding domain-containing Staphylococcus aureus endolysin LysSA97 (2017), Appl. Microbiol. Biotechnol., 101, 147-158 .
[Linden 2015] Linden, S.; Zhang, H.; Heselpoth, R.; Shen, Y.; Schmelcher, M.; Eichenseher, F.; Nelson, D. Biochemical and biophysical characterization of PlyGRCS, a bacteriophage endolysin active against methicillin-resistant Staphylococcus aureus (2015), Appl. Microbiol. Biotechnol., 99, 741-752 .
[Patel 2020] Patel, J.G.; Narra, H.P.; Sepuru, K.M.; Sahni, A.; Golla, S.R.; Sahni, A.; Singh, A.; Schroeder, C.L.C.; Chowdhury, I.H.; Popov, V.L.; Sahni, S.K. Evolution, purification, and characterization of RC0497 a peptidoglycan amidase from the prototypical spotted fever species Rickettsia conorii (2020), Biol. Chem., 401, 249-262c .
[Young 2019] Young, B.F.; Roth, B.M.; Davies, C. 1H, 13C, and 15N resonance assignments of N-acetylmuramyl-L-alanine amidase (AmiC) N-terminal domain (NTD) from Neisseria gonorrhoeae (2019), Biomol. NMR Assign., 13, 63-66 .
[Wu 2015] Wu, X.; Grover, N.; Paskaleva, E.E.; Mundra, R.V.; Page, M.A.; Kane, R.S.; Dordick, J.S. Characterization of the activity of the spore cortex lytic enzyme CwlJ1 (2015), Biotechnol. Bioeng., 112, 1365-1375 .
[Dubey 2018] Dubey, A.; Priyadarshini, R. Amidase activity is essential for medial localization of AmiC in Caulobacter crescentus (2018), Curr. Genet., 64, 661-675 .
[Farkasovska 2016] Farkasovska, J.; Godany, A. Characterization of the N-terminal catalytic domain of Lytmu1/6, an endolysin from Streptomyces aureofaciens Phage mu1/6 (2016), Curr. Microbiol., 73, 602-610 .
[Buettner 2016] Buettner, F.M.; Faulhaber, K.; Forchhammer, K.; Maldener, I.; Stehle, T. Enabling cell-cell communication via nanopore formation structure, function and localization of the unique cell wall amidase AmiC2 of Nostoc punctiforme (2016), FEBS J., 283, 1336-1350 .
[Yang 2017] Yang, P.J.; Zhan, M.Y.; Ye, C.; Yu, X.Q.; Rao, X.J. Molecular cloning and characterization of a short peptidoglycan recognition protein from silkworm Bombyx mori (2017), Insect Mol. Biol., 26, 665-676 .
[Lenz 2016] Lenz, J.D.; Stohl, E.A.; Robertson, R.M.; Hackett, K.T.; Fisher, K.; Xiong, K.; Lee, M.; Hesek, D.; Mobashery, S.; Seifert, H.S.; Davies, C.; Dillard, J.P. Amidase activity of AmiC controls cell separation and stem peptide release and is enhanced by NlpD in Neisseria gonorrhoeae (2016), J. Biol. Chem., 291, 10916-10933 .
[Chaput 2016] Chaput, C.; Ecobichon, C.; Pouradier, N.; Rousselle, J.C.; Namane, A.; Boneca, I.G. Role of the N-acetylmuramoyl-L-alanyl amidase, AmiA, of Helicobacter pylori in peptidoglycan metabolism, daughter cell separation, and virulence (2016), Microb. Drug Resist., 22, 477-486 .
[Oliveira 2015] Oliveira, A.; Leite, M.; Kluskens, L.D.; Santos, S.B.; Melo, L.D.; Azeredo, J. The first Paenibacillus larvae bacteriophage endolysin (PlyPl23) with high potential to control american foulbrood (2015), PLoS ONE, 10, e0132095 .
[Senzani 2017] Senzani, S.; Li, D.; Bhaskar, A.; Ealand, C.; Chang, J.; Rimal, B.; Liu, C.; Joon Kim, S.; Dhar, N.; Kana, B. An Amidase_3 domain-containing N-acetylmuramyl-L-alanine amidase is required for mycobacterial cell division (2017), Sci. Rep., 7, 1140 .
[Swift 2015] Swift, S.M.; Seal, B.S.; Garrish, J.K.; Oakley, B.B.; Hiett, K.; Yeh, H.Y.; Woolsey, R.; Schegg, K.M.; Line, J.E.; Donovan, D.M. A thermophilic phage endolysin fusion to a Clostridium perfringens-specific cell wall binding domain creates an anti-Clostridium antimicrobial with improved thermostability (2015), Viruses, 7, 3019-3034 .
[Zhang 2024] Zhang, J.; Lu, F.; Li, M. Identification and investigation of the effects of N-acetylmuramoyl-L-alanine amidase in Bacillus amyloliquefaciens for the cell lysis and heterologous protein production (2024), Int. J. Biol. Macromol., 256, 128468.